Reaction: alpha-[3-(Nitrosoamino)propyl]-3-pyridinemethanol + H2O <=> 1-(3-Pyridinyl)-1,4-butanediol + Nitrogen + H2O
KEGG reaction R09436

Equation
alpha-[3-(Nitrosoamino)propyl]-3-pyridinemethanol + H2O <=> 1-(3-Pyridinyl)-1,4-butanediol + Nitrogen + H2O

Compounds
- H2O (C00001, H2O)
- Nitrogen (C00697, N2)
- alpha-[3-(Nitrosoamino)propyl]-3-pyridinemethanol (C19581, C9H13N3O2)
- 1-(3-Pyridinyl)-1,4-butanediol (C19582, C9H13NO2)

Substrate-product pairs
- alpha-[3-(Nitrosoamino)propyl]-3-pyridinemethanol / 1-(3-Pyridinyl)-1,4-butanediol (RC02548)

Pathways
- Metabolism of xenobiotics by cytochrome P450 (map00980)

Comment
- non-enzymatic
